Left side:
- 26-hydroxyhexacosanoate: CHEBI:76305; formula C26H51O3, charge -1; SMILES O=C([O-])CCCCCCCCCCCCCCCCCCCCCCCCCO
- reduced [NADPH--hemoprotein reductase]: GENERIC:11964; reactive part FMNH2 (CHEBI:57618)
- O2 [dioxygen]: CHEBI:15379; formula O2, charge 0; SMILES O=O
Right side:
- 26-oxohexacosanoate: CHEBI:76311; formula C26H49O3, charge -1; SMILES O=CCCCCCCCCCCCCCCCCCCCCCCCCC(=O)[O-]
- oxidized [NADPH--hemoprotein reductase]: GENERIC:11965; reactive part FMN (CHEBI:58210)
- H(+) [hydron]: CHEBI:15378; formula H, charge 1; SMILES [H+]
- 2 x H2O [water]: CHEBI:15377; formula H2O, charge 0; SMILES O
Reaction SMILES (left to right): O=C([O-])CCCCCCCCCCCCCCCCCCCCCCCCCO.CC1=C(C)C=C2C(=C1)NC1=C(NC(=O)NC1=O)N2C[C@H](O)[C@H](O)[C@H](O)COP(=O)([O-])[O-].O=O>>O=CCCCCCCCCCCCCCCCCCCCCCCCCC(=O)[O-].CC1=C(C)C=C2C(=C1)/N=C1/C(=O)[N-]C(=O)N=C1N2C[C@H](O)[C@H](O)[C@H](O)COP(=O)([O-])[O-].[H]O[H].[H]O[H].[H+]
Status: approved, chemically balanced.

Enzymes curated in Swiss-Prot (2 proteins, 1 organisms):
- Homo sapiens (Human): CYP4F2, Cytochrome P450 4F2 (P78329; physiological direction left-to-right; experimental; PMID:16547005); CYP4F3, Cytochrome P450 4F3 (Q08477; physiological direction left-to-right; experimental; PMID:16547005, PMID:18182499)

Literature: PMID:18182499, PMID:15716582

These participants make up RHEA:39059: 26-hydroxyhexacosanoate + reduced [NADPH--hemoprotein reductase] + O2 = 26-oxohexacosanoate + oxidized [NADPH--hemoprotein reductase] + 2 H2O + H(+)
Specific form of: an omega-hydroxy fatty acid + reduced [NADPH--hemoprotein reductase] + O2 = an omega-oxo fatty acid + oxidized [NADPH--hemoprotein reductase] + 2 H2O + H(+) (RHEA:40123)
